A drug

[Properties]
  Formula: C20H14Cl3F6N3O3S
  Exact mass: 594.9726
  Mol weight: 596.75

[Efficacy]
  Antiparasitic, GABA-gated chloride channel inhibitor

[Targets]
  GABA-gated chloride channel

Name of this drug: Lotilaner (USAN/INN)
KEGG drug D11212
Also called: Xdemvy (TN)

[Classification]
  Anatomical Therapeutic Chemical (ATC) classification > S SENSORY ORGANS > S01 OPHTHALMOLOGICALS > S01A ANTIINFECTIVES > S01AX Other antiinfectives > S01AX25 Lotilaner
  USP drug classification > Ophthalmic Agents > Ophthalmic Anti-Infectives > Antiparasitic, Ophthalmic > Lotilaner
  Antimicrobials > Antiparasitics > Antimite agents > GABA-gated chloride channel inhibitor
  New drug approvals in the USA [br08319.html] > New molecular entities and new therapeutic biological products
  New drug approvals in the USA, Europe and Japan [br08328.html] > Approval dates by FDA, EMA and PMDA

[Comment]
  Treatment of Demodex blepharitis
  ATC code: S01AX25
  Product: D11212<US>

[Cross-references]
  CAS: 1369852-71-0
  PubChem: 384585190
